Pathway figure: Mechanical activation of noncoding-RNA-mediated regulation of disease-associated phenotypes in human cardiomyocytes
Paper: Mechanical activation of noncoding-RNA-mediated regulation of disease-associated phenotypes in human cardiomyocytes. Aditya Kumar, et al. Nat Biomed Eng. ;3(2):137-146. PMC6430136, F5
Possible Homo sapiens genes, matched automatically to the figure's text: ATF2, CREB5, CREB3, CREB3L3, ATF1, CREB1, CREM, CREB3L2, CREB3L1, CREB3L4, MAPK8, MAPK9, MAPK10, CDKN2A, GJA1, CDKN2B

Caption: In R/R cardiomyocytes, increased levels of ANRIL silences CDKN2A and, therefore, in response to stress—for example, stiffening—JNK phosphorylates and activates downstream targets that downregulate connexin-43. In cardiomyocytes without the risk haplotype, there is insufficient ANRIL to silence p16, so stress-mediated JNK phosphorylation is blocked and connexin-43 expression is maintained. Short dashed lines indicate portions of the pathway inferred from the literature–. p14/Arf, p14 is also known as Arf; p15/CDKN2B, p15 is also known as CDKN2B; p16/CDKN2A, p16 is also known as CDKN2A.
